(+)-3'-Hydroxylarreatricin
KEGG compound C20431

## Properties
  Formula: C18H20O4
  Exact mass: 300.1362
  Mol weight: 300.35

## Reactions
  (+)-Larreatricin + Oxygen + Reduced acceptor <=> (+)-3'-Hydroxylarreatricin + Acceptor + H2O (R10193, EC 1.14.99.47)

## Cross-references
  PubChem: 163312168
